Possible Homo sapiens genes, matched automatically to the figure's text: IMMT, CRAT, SLC7A1, TRPV6, CAT, GLYAT, CALCR, CALR, SLC6A8

Caption: Balancing the ratio between butyrate and butanol by overexpressing cat1 gene. (A) Metabolic pathways in engineered C. tyrobutyricum for butyrate and n-butanol production from glucose and xylose. (B) The design for cat1 gene expression. (C) The main fermentation products of CtAD and CtADGBC in SSP medium. (Gene name and abbreviation: xylA: xylose isomerase; xylB: xylulokinase; HMP pathway: hexose monophosphate pathway).
Paper: Metabolic and Bioprocess Engineering of Clostridium tyrobutyricum for Butyl Butyrate Production on Xylose and Shrimp Shell Waste. Hao Wang, et al. Foods. 2024 Apr;13(7):1009. PMC11011809, F2
Pathway figure: Metabolic and Bioprocess Engineering of Clostridium tyrobutyricum for Butyl Butyrate Production on Xylose and Shrimp Shell Waste
